Protein C Pathway in Paediatric and Neonatal Sepsis
Protein C Pathway in Paediatric and Neonatal Sepsis. Hassan Eliwan, et al. Front Pediatr. 2021;9:562495. PMC8849213, F2

Pathophysiology of Protein C in Sepsis: during sepsis, bacteria release endotoxins (LPS, LPI, LBP), these endotoxins bind to different receptors on neutrophils and monocytes and stimulate inflammatory cytokine release. These cytokines promote thrombin generation by upregulation of tissue factor (TF) expression on monocytes and endothelium. Inflammatory cytokines also inhibit protein C synthesis in the liver and reduce thrombomodulin (TM) and endothelial protein C receptor (EPCR) expression, and thereby inhibit APC formation. Recombinant human activated protein C (rhAPC) enhances neutrophils and monocytes apoptosis and therefore inhibits cytokines release and reducing tissue damage.

Text mining of the figure suggests these Homo sapiens genes: CD14, TF, LBP, IL1B, IL6, TLR4, PC
